iWFL_1372: Nitrogen Metabolism
Organism: Escherichia coli W
13 reactions and 16 genes.

reaction | equation | compartment | EC | gene rule | PMID
42A12BOOXpp: 4-(2-Aminoethyl)-1,2-benzenediol:oxygen oxidoreductase(deaminating)(flavin-containing) | Dopamine + H2O + O2 => 3,4-Dihydroxyphenylacetaldehyde + Hydrogen peroxide + Ammonium | periplasm | 1.4.3.4, 1.4.9.2, 1.4.3.21, 1.4.99.4 | tynA | -
ALLTN: Allantoinase | Allantoin + H2O => Allantoate + H+ | cytosol | 3.5.2.5 | allB | -
CYNTAH: Cyanate aminohydrolase | Cyanate + 3 H+ + Bicarbonate => 2 CO2 + Ammonium | cytosol | 4.2.1.104 | cynS | -
NHFRBO: NADH:flavorubredoxin oxidoreductase | H+ + NADH + 2 Nitric oxide => H2O + Nitrous oxide + NAD+ | cytosol | 1.7.1.14 | norV and norW | -
NO3R1bpp: Nitrate reductase (Ubiquinol-8) | Nitrate [periplasm] + Ubiquinol-8 [cytosol] => H2O [periplasm] + Nitrite [periplasm] + Ubiquinone-8 [cytosol] | several | - | (napB and napA) and napC and napG and napH | -
NTRIR3pp: Nitrite Reductase (Ubiquinole-8, periplasm) | 2 H+ [periplasm] + Nitrite [periplasm] + 3 Ubiquinol-8 [cytosol] => 2 H2O [periplasm] + Ammonium [periplasm] + 3 Ubiquinone-8 [cytosol] | several | - | nrfA and nrfB and nrfC and nrfD | -
NTRIR4pp: Nitrite Reductase (Menaquinole-8, periplasm) | 2 H+ [periplasm] + 3 Menaquinol 8 [cytosol] + Nitrite [periplasm] => 2 H2O [periplasm] + 3 Menaquinone 8 [cytosol] + Ammonium [periplasm] | several | - | nrfA and nrfB and nrfC and nrfD | -
NO3R2bpp: Nitrate reductase (Menaquinol-8) (periplasm) | Menaquinol 8 [cytosol] + Nitrate [periplasm] => H2O [periplasm] + Menaquinone 8 [cytosol] + Nitrite [periplasm] | several | 1.7.99.4 | (napB and napA) and napC | -
NODOx: Nitric oxide dioxygenase | NADH + 2 Nitric oxide + 2 O2 => H+ + NAD+ + 2 Nitrate | cytosol | 1.14.12.17 | hmp | -
NODOy: Nitric oxide dioxygenase | NADPH + 2 Nitric oxide + 2 O2 => H+ + NADP+ + 2 Nitrate | cytosol | 1.14.12.17 | hmp | -
PEAMNOpp: Phenethylamine oxidase | H2O + O2 + Phenethylamine => Hydrogen peroxide + Ammonium + Phenylacetaldehyde | periplasm | 1.4.3.4, 1.4.3.22, 1.4.3.21, 1.4.3.6 | tynA | -
TYROXDApp: Tyramine:oxygen oxidoreductase(deaminating)(flavin-containing) (periplasm) | H2O + O2 + Tyramine => 4-Hydroxyphenylacetaldehyde + Hydrogen peroxide + Ammonium | periplasm | 1.4.3.4, 1.4.3.22, 1.4.9.2, 1.4.3.21, 1.4.99.4 | tynA | -
UGLYCH: Ureidoglycolate hydrolase | H2O + 2 H+ + (-)-Ureidoglycolate => CO2 + Glyoxylate + 2 Ammonium | cytosol | 3.5.3.19, 3.5.1.116 | allA | -